MNXR164603: reaction in the MetaNetX namespace

Reaction: 2 a reduced ferredoxin [iron-sulfur] cluster + 2 H(+) + O2 + lanosterol = 2 an oxidized ferredoxin [iron-sulfur] cluster + 32-hydroxylanosterol + H2O
Mass and charge balanced.
Compounds:
- a reduced ferredoxin [iron-sulfur] cluster (MNXM169; metacycM:Reduced-ferredoxins), Fe2S2*8, charge 1, SMILES [*][*][Fe+2]1([*][*])[S-2][Fe+3]([*][*])([*][*])[S-2]1
- H(+) (MNXM1; mnx:PROTON), H, charge 1, SMILES [H+]
- O2 (MNXM735438; chebi:15379), O2, charge 0, SMILES O=O
- lanosterol (MNXM736942; chebi:16521), C30H50O, charge 0, SMILES CC(C)=CCC[C@@H](C)[C@H]1CC[C@@]2(C)C3=C(CC[C@]12C)[C@@]1(C)CC[C@H](O)C(C)(C)[C@@H]1CC3
- an oxidized ferredoxin [iron-sulfur] cluster (MNXM178; metacycM:Oxidized-ferredoxins), Fe2S2*8, charge 2, SMILES [*][*][Fe+3]1([*][*])[S-2][Fe+3]([*][*])([*][*])[S-2]1
- 32-hydroxylanosterol (MNXM6860; chebi:166806), C30H50O2, charge 0, SMILES CC(C)=CCC[C@@H](C)[C@H]1CC[C@@]2(CO)C3=C(CC[C@]12C)[C@@]1(C)CC[C@H](O)C(C)(C)[C@@H]1CC3
- H2O (WATER; mnx:WATER), H2O, charge 0, SMILES [H]O[H]

The same reaction in each source database:
- MetaCyc RXN-20127: lanosterol + 2 a reduced ferredoxin [iron-sulfur] cluster + dioxygen + 2 H+ => 30-hydroxylanosterol + 2 an oxidized ferredoxin [iron-sulfur] cluster + H2O
